Text mining of the figure suggests these Homo sapiens genes: CCL27, CCNE1, RXFP3, CCL26, ADRA2A, CYP24A1, ERBB3, FGFR4, DAB2IP, KLK3, SOX2, KRT14, DLL3, KRT6B, TGFB2, KLK5

Caption: Representation of the gastrointestinal signaling pathway. The 27 filled icons represent increased gene expression, demonstrating activation of the pathway proposed to be associated with the manifestation of gastrointestinal ADRs.
Paper: Pharmacogenomic Profile and Adverse Drug Reactions in a Prospective Therapeutic Cohort of Chagas Disease Patients Treated with Benznidazole. Lucas A. M. Franco, et al. Int J Mol Sci. 2021 Feb;22(4):1960. PMC7920452, Figure 4
Pathway figure: Representation of the gastrointestinal signaling pathway
